Organism: Homo sapiens
Source: CORUM
Cell line: HEK293 cells
Purification: coimmunoprecipitation
Reference: PMID 14504284

Subunits (2):
- MAP3K11 (mitogen-activated protein kinase kinase kinase 11): Mitogen-activated protein kinase kinase kinase 11
- SH3RF1 (SH3 domain containing ring finger 1): E3 ubiquitin-protein ligase SH3RF1

Complex: MAP3K11-SH3RF1 complex
A POSH mutant unable to bind to Akt2 exhibits increased binding to MLK3. This increased binding of MLK3 to POSH is accompanied by increased activation of the JNK signaling pathway.
Synonyms: POSH-MLK3 complex
Functions: JNK cascade; mitogen-activated protein kinase kinase kinase binding
